MNXR100907: B-ketoacyl synthetase (Iso-C14:0)

Reaction: 2-methylpropanoyl-CoA (MNXM1104531) + 5 malonyl-CoA (MNXM1106093) + 10 NADPH (MNXM738702) = 5 CO2 (MNXM13) + Fatty acid (Iso-C14:0) (MNXM163808) + 10 NADP(+) (MNXM5) + 6 CoA (MNXM727276) + 4 H2O (WATER)
Not balanced or not checked.
EC numbers: 2.3.1.41 (beta-ketoacyl-[acyl-carrier-protein] synthase I)

The same reaction in each source database:
- BiGG KAS1 (B-ketoacyl synthetase (Iso-C14:0)): 5 CO2 CO2 + 6 Coenzyme A + 4 H2O H2O + 10 Nicotinamide adenine dinucleotide phosphate + Fatty acid (Iso-C14:0) = 14 H+ + 5 Malonyl CoA C24H33N7O19P3S + 10 Nicotinamide adenine dinucleotide phosphate - reduced + Isobutyryl-CoA
